Reaction: alpha-D-ribofuranose 5-phosphate + nicotinamide = H(+) + beta-nicotinamide D-ribonucleotide + H2O
Mass and charge balanced.

The same reaction in each source database:
- BiGG: H+ + Nicotinamide + Alpha-D-Ribose 5-phosphate = H2O H2O + NMN C11H14N2O8P
- KEGG: Nicotinamide D-ribonucleotide + H2O <=> Nicotinamide + D-Ribose 5-phosphate
- MetaCyc: beta-nicotinamide D-ribonucleotide + H2O => D-ribofuranose 5-phosphate + nicotinamide + H+
- Rhea: beta-nicotinamide D-ribonucleotide + H2O = D-ribose 5-phosphate + nicotinamide + H(+)
- ModelSEED: H2O + Nicotinamide ribonucleotide = H+ + ribose-5-phosphate + Nicotinamide
- ModelSEED: H2O + Nicotinamide ribonucleotide = H+ + Nicotinamide + alpha-D-Ribose 5-phosphate

Names: NMN nucleosidase; nicotinamide D-ribonucleotide phosphoribohydrolase; Nicotinamide D-ribonucleotide phosphoribohydrolase; NMN glycohydrolase; NMNGhase; NMNase; R01270; nicotinamide mononucleotidase; nicotinamide mononucleotide nucleosidase; nicotinamide-nucleotide phosphoribohydrolase; rxn483_x; rxn483_v; ADP-ribosyl cyclase/cyclic ADP-ribose hydrolase
EC numbers: 3.2.2.14 (NMN nucleosidase); 3.2.2.6 (ADP-ribosyl cyclase/cyclic ADP-ribose hydrolase)
Source identifiers: BiGG NMNN, KEGG R01270, MetaCyc NMNNUCLEOSID-RXN, Rhea 23140, ModelSEED rxn00940, ModelSEED rxn15164, ModelSEED rxn32692, ModelSEED rxn32698
MetaNetX MNXR189753
